Summary of the miRNAs and the VEGF pathway involved in HSCs
Therapeutic Potential of MicroRNA: A New Target to Treat Intrahepatic Portal Hypertension?. Can-Jie Guo, et al. Biomed Res Int. 2014;2014:797898. PMC4000931, F3

Summary of the miRNAs and the VEGF pathway involved in HSCs. The particular VEGF signaling pathway affected by miRNAs is described in detail in the review.

Possible Homo sapiens genes, matched automatically to the figure's text: SPRED1, CASP9, CCND1
Possible Mus musculus genes, matched automatically to the figure's text: Spred1, Casp9, Ccnd1
